Regulon: Glycine regulon
Organism: Clostridium butyricum 5521
Source: RegPrecise 3
Regulator type: RNA regulatory element
Size: 1 genes in 1 operons
Method: comparative genomics reconstruction; positions are relative to the first gene's start codon
Biological process: Glycine metabolism
Effector: Glycine
Regulator family: RF00504
Regulog: Glycine - Clostridiaceae

Regulated operons:
Operon glyP
  Element: GATGAAGATGGTGGG... at -425 (score 46.5); GCCTCTGGAGAGACT... at -327 (score 56.8)
  glyP (CBY_0150): Sodium/glycine symporter GlyP
